MNXR165094: reaction in the MetaNetX namespace

Reaction: (R)-3-Hydroxydecanoic acid + alpha-Kdo-(2->4)-alpha-Kdo-(2->6)-lipid A form B (P. putida) = alpha-Kdo-(2->4)-alpha-Kdo-(2->6)-lipid A form A (P. putida) + H2O
Mass and charge balanced.
Compounds:
- (R)-3-Hydroxydecanoic acid (MNXM31566; chebi:171760), C10H20O3, charge 0, SMILES CCCCCCC[C@@H](O)CC(=O)O
- alpha-Kdo-(2->4)-alpha-Kdo-(2->6)-lipid A form B (P. putida) (MNXM819511; metacycM:CPD-22414), C86H150N2O38P2, charge -6, SMILES CCCCCCCCCCCC(=O)O[C@H](CCCCCCCCC)CC(=O)N[C@H]1[C@H](OC[C@H]2O[C@H](OP(=O)([O-])[O-])[C@H](NC(=O)C[C@@H](CCCCCCCCC)OC(=O)[C@@H](O)CCCCCCCCCC)[C@@H](O)[C@@H]2O)O[C@H](CO[C@]2(C(=O)[O-])C[C@@H](O[C@]3(C(=O)[O-])C[C@@H](O)[C@@H](O)[C@@H]([C@H](O)CO)O3)[C@@H](O)[C@@H]([C@H](O)CO)O2)[C@@H](OP(=O)([O-])[O-])[C@@H]1OC(=O)C[C@H](O)CCCCCCC
- alpha-Kdo-(2->4)-alpha-Kdo-(2->6)-lipid A form A (P. putida) (MNXM819510; metacycM:CPD-22413), C96H168N2O40P2, charge -6, SMILES CCCCCCCCCCCC(=O)O[C@H](CCCCCCCCC)CC(=O)N[C@H]1[C@H](OC[C@H]2O[C@H](OP(=O)([O-])[O-])[C@H](NC(=O)C[C@@H](CCCCCCCCC)OC(=O)[C@@H](O)CCCCCCCCCC)[C@@H](OC(=O)C[C@H](O)CCCCCCC)[C@@H]2O)O[C@H](CO[C@]2(C(=O)[O-])C[C@@H](O[C@]3(C(=O)[O-])C[C@@H](O)[C@@H](O)[C@@H]([C@H](O)CO)O3)[C@@H](O)[C@@H]([C@H](O)CO)O2)[C@@H](OP(=O)([O-])[O-])[C@@H]1OC(=O)C[C@H](O)CCCCCCC
- H2O (WATER; mnx:WATER), H2O, charge 0, SMILES [H]O[H]

The same reaction in each source database:
- MetaCyc RXN-20796: alpha-Kdo-(2->4)-alpha-Kdo-(2->6)-lipid A form A (P. putida) + H2O => alpha-Kdo-(2->4)-alpha-Kdo-(2->6)-lipid A form B (P. putida) + (3R)-3-hydroxydecanoate + H+
